ETS TFs (Ets transcription factors)
Signalling relations curated in SPIKE. Organism: Homo sapiens.
The highly conserved DNA-binding ETS domain defines the
family and is responsible for specific recognition of a common sequence
motif, 5'-GGA(A/T)-3'.

- Family with members: ETV4, ELF3, ETV5, ERG, ETV6, SPDEF, FLI1, SPI1, ETS1, SPIB, ETS2, SPIC, ELKs, FEV, ETV1, ELF4, ETV2, ERF, ELF1, ETV3L, ETV7, EHF, ELF5, ETV3